3 reactions in ModelSEED biochemistry, ordered through shared intermediates.

1. rxn17398 | 2-oxobutyrate synthase | CoA + 2-Oxobutyrate + Oxidized-ferredoxins <=> CO2 + H+ + Propionyl-CoA + Reduced-ferredoxins | EC 1.2.7.2
2. rxn24522 | propionyl-CoA hydrolase | H2O + Propionyl-CoA => CoA + H+ + Propionate | EC 3.1.2.18; dG'0 -10.0 +/- 2.1 kcal/mol (dGPredictor)
3. rxn46173 | unnamed reaction | CoA + 2-Oxobutyrate + 2 Oxidized-ferredoxins <=> CO2 + H+ + Propionyl-CoA + 2 Reduced-ferredoxins

Name of this MetaCyc pathway: 2-oxobutanoate degradation II
Classes: 2-Oxobutanoate Degradation; Carboxylate Degradation; Degradation/Utilization/Assimilation